Drug metabolism - cytochrome P450 in an organism that the file does not name
Subsystem of OptFlux repository model iCyc792, a genome-scale metabolic model of an organism that the file does not name. It holds 4 reactions and 6 genes.
The model file names no subsystems; reactions are grouped by the subsystem or pathway that their identifiers have in BiGG, VMH, KEGG or MetaCyc, so a group may be only a fragment of its pathway.

reaction | equation | compartment | EC | gene rule | PMID
alcophosphamide:NAD+ oxidoreductase | NADH + H+ + Aldophosphamide <-> NAD + Alcophosphamide | cytosol | 1.1.1.1 | (PCC7424_3674) and (PCC7424_5216) | -
2-phenyl-1,3-propanediol monocarbamate:NAD+ oxidoreductase | NAD + 2-Phenyl-1,3-propanediol monocarbamate <-> NADH + H+ + 3-Carbamoyl-2-phenylpropionaldehyde | cytosol | 1.1.1.1 | (PCC7424_3674) and (PCC7424_5216) | -
4-hydroxy-5-phenyltetrahydro-1,3-oxazin-2-one:NAD+ oxidoreductase | NAD + 4-Hydroxy-5-phenyltetrahydro-1,3-oxazin-2-one <-> NADH + H+ + 5-Phenyl-1,3-oxazinane-2,4-dione | cytosol | 1.1.1.1 | (PCC7424_3674) and (PCC7424_5216) | -
aldophosphamide:glutathione R-transferase | GSH + Aldophosphamide <-> H2O + 4-Glutathionyl cyclophosphamide | cytosol | 2.5.1.18 | (PCC7424_0654 or PCC7424_0953) and (PCC7424_0880) and (PCC7424_3947) | -